MNXR206781: reaction in the MetaNetX namespace

Reaction: Oxidized thioredoxin (MNXM1564114) + dADP (MNXM735047) + H2O (WATER) = Reduced thioredoxin (MNXM1564115) + ADP (MNXM40333)
Not balanced or not checked.
Compounds:
- Oxidized thioredoxin (MNXM1564114; vmhM:trdox), C6H8N2O2S2*4, charge 0, SMILES [*]N[C@@H](CSSC[C@H](N[*])C([*])=O)C([*])=O
- dADP (MNXM735047; chebi:57667), C10H12N5O9P2, charge -3, SMILES NC1=NC=NC2=C1N=CN2[C@H]1C[C@H](O)[C@@H](COP(=O)([O-])OP(=O)([O-])[O-])O1
- H2O (WATER; mnx:WATER), H2O, charge 0, SMILES [H]O[H]
- Reduced thioredoxin (MNXM1564115; vmhM:trdrd), C10H14N4O4S2*4, charge 0, SMILES [*]N[C@@H](CS)C(=O)N[C@@H]([*])C(=O)N[C@@H]([*])C(=O)N[C@@H](CS)C([*])=O
- ADP (MNXM40333; chebi:456216), C10H12N5O10P2, charge -3, SMILES NC1=NC=NC2=C1N=CN2[C@@H]1O[C@H](COP(=O)([O-])OP(=O)([O-])[O-])[C@@H](O)[C@H]1O

The same reaction in each source database:
- VMH RNDR1: ADP + Reduced thioredoxin => Water + dADP + Oxidized thioredoxin
- VMH r1431: Water + dADP + Oxidized thioredoxin => ADP + Reduced thioredoxin
